Type: synthetic organic

Targets:
K2P16.1 [KCNK16] (channel blocker; human; PMID 11263999)
K2P17.1 [KCNK17] (channel blocker; human; PMID 11263999)
K2P2.1 [KCNK2] (activator; human; studied at 1-5 mM; PMID 10321245)
TRPM3 [TRPM3] (channel blocker, antagonist; pIC50 3.8; human; PMID 31987857)

Ligand: chloroform